Data on one enzyme class from the literature (BRENDA) (part 5 of 6)
Reaction: (+)-Camphor + reduced putidaredoxin + O2 = (+)-exo-5-hydroxycamphor + oxidized putidaredoxin + H2O
Temperature optimum in Pseudomonas putida: 25 °C (assay at) [Tyson 1972, Gunsalus 1978, Peterson 1972, Kuznetsov 2006, OuYang 2006, Purdy 2006, Rui 2006, Koe 2005, Glascock 2005, Vandemeulebroucke 2015, Aldag 2009, Skinner 2015]; 20 °C (assay at) [Gelb 1982a, Kelly 2015, Eichler 2016]; 37 °C (assay at) [Mouri 2006a, Michizoe 2005]; 37 °C (in vivo activity) [Mouri 2006b]; 3.4 °C (assay at 3.4°C and 25°C) [Spolitak 2005]; 25 °C (assay at 3.4°C and 25°C) [Spolitak 2005]; 30 °C (assay at) [Hoffmann 2011, Johnson 2016]; 22 °C (assay at) [Prasad 2011, Hiruma 2014b]; 22 °C (assay at room temperature) [Basom 2015]
Temperature range in Pseudomonas putida: 20-60 °C (tertiary structure of enzyme undergoes conformational changes in this temperature range in the presence of substrate) [Murugan 2004]; 20-47 °C (tertiary structure of enzyme undergoes conformational changes in this temperature range in the absence of substrate) [Murugan 2004]; temperature profile [Mouri 2006b]
Thermal stability in Pseudomonas putida: thermal unfolding data, thermal multistep unfolding modell, Thr101 is important for thermal stability, equilibrium unfolding of wild-type C334A and mutant enzymes [Manna 2006]
Stability in Pseudomonas putida: freeze-thawing, less than 5% loss of activity of cytochrome P450cam in the presence of camphor [Tyson 1972]; putidaredoxin suffers degradation by repeated cycles of freezing and thawing [Tyson 1972]; 2-mercaptoethanol retards loss of FeS-chromophore from putidaredoxin during purification [Gunsalus 1978]; glycerol, minimizes loss of FMN during purification of putidaredoxin reductase [Gunsalus 1978]; multiple freezing and thawing, at -20°C, cytochrome m accumulates an equally active, heme-containing component of higher molecular weight, DTT reconverts it to native cytochrome m at 25°C [Gunsalus 1978]; Thr101 is required for the enzyme reaction intermediate [Manna 2006]
Storage in Pseudomonas putida: -196°C, no loss of activity of putidaredoxin reductase after repeated freeze-thaw cycles [Gunsalus 1978]; 0°C, putidaredoxin slowly loses its prosthetic group, 2-mercaptoethanol retards apoprotein formation [Gunsalus 1978]; 4°C, monomeric cytochrome P450cam can be stored at low protein concentrations for several days without appreciable accumulation of the dimer [Nickerson 1997]; -80°C, 50 mM potassium phosphate buffer, pH 7.4, 50 mM KCl, 1 mM (+)-camphor [Sakurai 2009]; -80°C [Ryan 2008]
Oxidation stability in Pseudomonas putida: under aerobic conditions, cytochrome P450cam decays at 25°C with t1/2 of 180 min to cytochrome P420, not rapidly in the presence of camphor [Tyson 1972]
Organic solvents in Pseudomonas putida: hexane (P450cam is stable and retains 80% of its initial activity after 1 h in a hexane/water emulsion at agitation speeds of less than 250 rpm) [Ryan 2008]
Crystal structure in Pseudomonas putida: Pseudomonas putida PpG786, cytochrome m [Gunsalus 1978]; Pseudomonas sp., ternary complex [Sligar 1991]; space group P212121, structure at 2 A resolution [Hishiki 2000]; structure of the ferrous dioxygen adduct at 0.91 A resolution [Schlichting 2000]; mutant F87W/Y96F/V247L in complex with 1,3,5-trichlorobenzene or (+)-alpha-pinene [Bell 2003a]; mutant Y96F/F87W/V247L, binding of substrate (+)-alpha-pinene in two orientations related by rotation of the molecule [Bell 2003b]; purified recombinant wild-type and D251N and T252A mutant enzymes in complex with O2, usage of a high pressure oxygen cell, a single crystal first is transferred into cryobuffer containing 50 mM Tris-HCl, pH 7.4, 0.4-0.6 M KCl, 1 mM D-camphor, 30% polyethylene glycol 4000, and 20% glycerol followed by reduction with 10 mM sodium dithionite for 10 min under anaerobic condition, soaking in the oxygen-saturated cryobuffer at -5°C for 5 min, X-ray diffraction structure determination and analysis at 1.55-2.10 A resolution [Nagano 2005]; recombinant wild-type enzyme and mutant L244A/C334A in complex with imidazole or 1-methylimidazole, hanging drop vapour diffusion method, purified recombinant protein in 50 mM potassium phosphate, 250 mM KCl, 50 mM DTT, and 36-52% ammonium sulfate, mixing with an equal volume of 0.001 ml of mother liquor containing 25 mM imidazole or 1-methylimidazole, room temperature, 2 days, cryoprotectant is 50 mM KCl, 25% ammonium sulfate and 30% glycerol, X-ray diffraction structure determination and analysis at 1.5-2.15 A resolution [Verras 2006]; two ferric P450cam structures partially complexed with (+)-camphor, by sitting-drop vapour-diffusion method, at 1.3 A (soaked crystals) or 1.35 A (unsoaked crystals) resolution. Belongs to space group P43212, unsoaked crystals have unit-cell parameters of a = b = 63.38, c = 247.30, whereas soaked crystals have unit-cell parameters of a = b = 63.61 and c = 250.39. Structure of the unsoaked P450cam shows an active site that is partially occupied by (+)-camphor and a water molecule liganded to the haem iron and rotamers of Thr101. (+)-Camphor-bound form is the major component and the water-bound form is the minor component. In the soaked P450cam, the population of the major component increases, while the minor component decreases. (+)-Camphor binding induces rotation of Thr101 to form a hydrogen bond that acts as a hydrogen donor to a peripheral haem propionate. This bonding contributes to redox-potential change [Sakurai 2009]
Crystal structure in Pseudomonas putida: the reconstituted P450cam at 1.8 A resolution reveals that the asymmetric one-legged heme is incorporated into the heme pocket in the same plane and in essentially the same conformation as the heme of the wild-type. A unique array of water molecules extending from the Tyr96 residue to the outside of the protein are present in the crystal structure [Hayashi 2009]; camphor-free or camphor-bound P450cam mutant C334A in the absence of substrate and at high and low K+ concentration, protein in 50 mM Tris, pH 7.4, with or without 2-4 mM camphor, mixed with crystallization solution containing 50 mM Tris, pH 7.4, and 12-22% PEG 8000 with and without 200 mM K+, sitting drop vapour diffusion method, 6°C, X-ray diffraction structure determination and analysis at 1.50-1.79 A resolution [Lee 2010]; double electron-electron resonance studies. The geometry of the complex is nearly identical for the open and closed states of P450cam. Putaredoxin makes a single distinct interaction with its binding site on the enzyme and triggers the conformational change through very subtle structural interactions [Liou 2017]; docking simulations for binding of 3-chloroindole, the wild-type does not accommodate 3-chloroindole in the active site, whereas all the mutants do. The mutants did not differ significantly in the Fe-N, Fe-C-2 or Fe-C-3 distances for 3-chloroindole [Kammoonah 2018]; fusion of putidaredoxin reductase PdR to the carboxy-terminus of camphor monooxygenase CYP101A1 (P450cam) via a linker peptide and reconstitution of camphor hydroxylase activity with free putidaredoxin gives a functional system with comparable in vivo camphor oxidation activity as the native system. In vitro, the fused systems steady state NADH oxidation rate is 2fold faster than that of the native system. In contrast to the native system, NADH oxidation rates for the fusion enzyme show nonhyperbolic dependence on putidaredoxin concentration [Johnson 2016]; quantum mechanics and molecular mechanics study on the hydrogen abstraction reaction during hydroxylation of camphor in the quartet state. An energy barrier of 21.3 kcal/mol and a standard free energy of activation of 16.8 kcal/mol are obtained [Lai 2016]; purified recombinant His-tagged wild-type enzyme and enzyme mutants C357U and R365L/E366Q in complex with camphor, X-ray diffraction structure determination and analysis at 1.55-1.83 A resolution, molecular replacement [Aldag 2009]; atomistic simulations study. The diffusion of camphor along the pathway near the substrate recognition site is thermodynamically preferred. The diffusion near the substrate recognition site is triggered by a transition from a heterogeneous collection of closed ligand-bound conformers to the basin comprising the open conformations of cytochrome P450cam. The accompanying conformational change includesthe retraction of the F and G helices and the disorder of the B' helix [Rydzewski 2017]
Cloning in Pseudomonas putida: Pseudomonas putida, cam operon has been isolated, cloned and expressed in Escherichia coli, review [Sligar 1991]; functional co-expression with glycerol dehydrogenase in Escherichia coli strain BL21(DE3) [Mouri 2006a]; overexpression in Escherichia coli strain BL21(DE3) [Murugan 2006]; gene camC, expression of mutant enzymes in Escherichia coli strain BL21(DE3) [Manna 2006]; expression of enzyme and mutant cofactor in Escherichia coli strain BL21(DE3) [Mouri 2006b]; expression of enzyme and cofactor, separately, in Escherichia coli strain DH5alpha [Koe 2005]; overexpression in Escherichia coli [Murugan 2005]; expression of wild-type and mutant enzymes in Escherichia coli [Davydov 2005, Verras 2006]; overexpression of wild-type and mutant enzyme sin Escherichia coli [Nagano 2005]; individual expression of enzyme and cofactor putidaredoxin in Escherichia coli [Michizoe 2005]; expressed in Escherichia coli strain JM109 [Sakurai 2009]; open reading frames for P450cam mutants including a 6 x His carboxyl-terminal tag cloned into the pCW(Ori+) expression vector using the NdeI and XbaI restriction sites, expressed in Escherichia coli [Kim 2008]; mutant C334A transformed into chemically competent Escherichia coli NCM533 cells [Pochapsky 2009]; pCHC1 plasmid, encoding the wild type cytochrome P450cam (C334A mutant of the native enzyme). PCR products transformed into Escherichia coli XL1-blue super-competent cells. Wild-type and mutants expressed in Escherichia coli BL21 (DE3) cells [Behera 2008]; plasmids transformed into Escherichia coli Bl21(DE3) competent cells [Ryan 2008]; functional expression in Escherichia coli DH5alpha of tricistronic constructs consisting of P450cam encoded by the first cistron and the auxiliary proteins, putidaredoxin and putidaredoxin reductase by the second and the third [Kim 2009]; mutants overexpressed from Escherichia coli strain NCM533 harboring modified pDNC334A plasmids that encode the appropriate mutant of CYP101 under control of the lac promoter [OuYang 2008]; overexpression of P450cam mutant C334A in Escherichia coli strain BL21(DE3) [Lee 2010]; expression of P450cam C334A in Escherichia coli NCM533 [Asciutto 2011]; expression of wild-type enzyme, encoded by gene camC, with gene camB, encoding the putidaredoxin, in Escherichia coli strains BL21(DE3), expression of mutant enzymes in Escherichia coli strain DH10B [Hoffmann 2011]; expression of C334A enzyme mutant in Escherichia coli strain NCM533 [Asciutto 2012]
Cloning in Pseudomonas putida: the enzyme is CAM plasmid encoded [Prasad 2011]; recombinant expression of wild-type and mutant enzymes in Escherichia coli strain BL21(DE3) [Kelly 2015, Basom 2017]; recombinant expression of wild-type and mutant enzymes in Escherichia coli, the selenoenzyme mutant SeP450cam C357U/R365L/E366Q is expressed in Escherichia coli strain XL1 blue cotransformed with plasmid pSUABC, whereas mutant R365L/E366Q P450cam and wild-type P450cam are expressed in a Escherichia coli strain BL21 Gold, which enhances the yields of the latter proteins but not of SeP450cam [Vandemeulebroucke 2015]; expression in Escherichia coli [Kammoonah 2018]; gene camC, recombinant expression of wild-type enzyme and chimeric enzyme fusion protein P450cam-PdR in Escherichia coli strain BL21 (DE3) [Johnson 2016]; recombinant expression of wild-type enzyme, mutant P450cam[Tyr96Phe]-RhFRed, and other enzyme mutants in Escherichia coli strain BL21(DE3) [Eichler 2016]; recombinant expression of His-tagged wild-type and mutant enzymes in Escherichia coli strain XL-1 Blue from expression plasmids, pSUABC, under control of the salicylate promoter [Aldag 2009]
Purification in Pseudomonas putida: PpG786 [Tyson 1972, Gunsalus 1978]; C1 [Tsai 1971, Katagiri 1968]; PpG1 [Peterson 1972]; recombinant enzyme from Escherichia coli strain BL21(DE3) [Murugan 2006]; recombinant enzyme to 90% purity from Escherichia coli strain DH5alpha [Koe 2005]; recombinant wild-type and mutant enzymes from Escherichia coli by anion exchange chromatography and gel filtration to homogeneity [Verras 2006]; to homogeneity by SDS–PAGE [Sakurai 2009]; soluble proteins separated by ultracentrifugation and purified using Ni2+-nitrilotriacetate column and gel filtration [Kim 2008]; by gel filtration [Pochapsky 2009]; wild-type and mutants [Behera 2008]; by anion exchange, hydrophobic interaction and gel filtration [Ryan 2008]; recombinant P450cam mutant C334A from Escherichia coli strain BL21(DE3) by anion exchange chromatography and gel filtration [Lee 2010]; recombinant P450cam C334A from Escherichia coli NCM533. Protein purification includes a protamine sulfate cut to precipitate nucleic acids, and an ammonium sulfate cut to isolate CYP101A1 [Asciutto 2011]; recombinant C334A enzyme mutant from Escherichia coli strain NCM533 by ammonium sulfate fractionation, dialysis, anion exchange chromatography, and gel filtration [Asciutto 2012]; native C334A enzyme mutant from Pseudomonas putida strain ATCC 17453 by ammonium sulfate fractionation, anion exchange chromatography, and gel filtration [Prasad 2011]; recombinant wild-type and mutant enzymes from Escherichia coli by anion exchange chromatography and hydrophobic interaction chromatography [Vandemeulebroucke 2015]; recombinant wild-type and mutant enzymes from Escherichia coli strain BL21(DE3) by a process including anion exchange chromatography and gel filtration [Basom 2017]; recombinant wild-type enzyme and chimeric enzyme fusion protein P450cam-PdR from Escherichia coli strain BL21 (DE3) [Johnson 2016]; recombinant His-tagged wild-type and mutant enzymes from Escherichia coli strain XL-1 Blue by nickel affinity chromatography and repeated anion exchange chromatography [Aldag 2009]
Application in Pseudomonas putida: synthesis (selective enzymatic oxidation of (+)-alpha-pinene to verbenol, verbenone, or myrtenol by enzyme mutants) [Bell 2003b]; synthesis (camphor hydroxylation in reverse micelles depends on coexistence of enzyme with putidaredoxin, putidaredoxin reductase, and NADH, but not on H2O2) [Ichinose 2004]; analysis (the enzyme is useful in whole cell biocatalyst systems) [Mouri 2006b]; synthesis (the enzyme is useful in whole cell biocatalyst systems) [Mouri 2006b]; P450cam is not an antifungal target, but is an excellent model in which to study the phenomenon of drug resistance [Verras 2006]; biotechnology (bioengineered Escherichia coli cells possess a heterologous self-sufficient P450 catalytic system that may have advantages in terms of low cost and high yield for the production of fine chemicals) [Kim 2009]; synthesis (fusion of putidaredoxin reductase PdR to the carboxy-terminus of camphor monooxygenase CYP101A1 (P450cam) via a linker peptide and reconstitution of camphor hydroxylase activity with free putidaredoxin enables the production of the almost fully heme-incorporated CYP-FdR fusion that is catalytically active in vivo and in vitro) [Johnson 2016]; knowledge of the conformational landscape is central to understanding P450 activity, which has important practical ramifications for the design of therapeutics with optimized pharmacokinetics, and the manipulation of P450s, and possibly other enzymes, for biotechnological applications [Basom 2015]
Organism in Pseudomonas putida: Accession Number PC00183 [Sibbesen 1998]

Enzyme: EC 1.14.15.1: camphor 5-monooxygenase.
Names used in Pseudomonas putida: CYP101 [Pochapsky 2003, Murugan 2006, OuYang 2006, Rui 2006, Karyakin 2007, Koe 2005, Michizoe 2005, Kim 2008, Pochapsky 2009, OuYang 2008, Hoffmann 2011, Prasad 2011, Eichler 2016]; P450cam [Limburg 2005, Mouri 2006a, Celik 2005, Altun 2006, Michizoe 2005, Sakurai 2009, Kim 2008, Pochapsky 2009, Ryan 2008, Hayashi 2009, Spolitak 2008, Altun 2008, OuYang 2008, Lee 2010, Hoffmann 2011, Hiruma 2014a, Kelly 2015, Basom 2017, Liou 2017, Kammoonah 2018, Johnson 2016, Eichler 2016, Basom 2015, Aldag 2009, Skinner 2015]; P450cam [Skinner 2021]; cytochrome P450cam monooxygenase [Mouri 2006a, Michizoe 2005]; Cyt P450cam [Murugan 2006, Murugan 2005]; cytochrome p450cam [Murugan 2006, Kuznetsov 2006, Manna 2006, OuYang 2006, Purdy 2006, Karyakin 2007, Mouri 2006b, Koe 2005, Swart 2005, Murugan 2005, Davydov 2005, Spolitak 2005, Nagano 2005, Spolitak 2006, Hirao 2006, Zurek 2006, Sakurai 2009, Kim 2008, Behera 2008, Kim 2009, Hayashi 2009, Spolitak 2008, Altun 2008, OuYang 2008, Asciutto 2011]; cytochrome p450cam [Asciutto 2012, Prasad 2011, Vandemeulebroucke 2015, Basom 2017, Hiruma 2014b, Basom 2015, Aldag 2009, Skinner 2015]; camphor hydroxylase [Rui 2006]; moe (the enzyme belongs to the family of cytochrome P450 enzymes) [Swart 2005]; cytochrome P-450-CAM [Glascock 2005]; cytochrome P450(cam) [Verras 2006]; camphor hydroxylase cytochrome P450cam [Pochapsky 2009]; camphor monooxygenase [Asciutto 2011, Kelly 2015]; CYP101A1 [Asciutto 2011, Asciutto 2012, Hiruma 2014a, Dang 2011, Kelly 2015, Liou 2017, Johnson 2016]; P450cam monooxygenase [Hoffmann 2011]; cytochrome P450 cam [Dang 2011]; CamC [Johnson 2016]; camphor 5-hydroxylase [Johnson 2016]; class I cytochrome P450 [Johnson 2016]

References:
[Tyson 1972] Tyson, C.T.; Lipscomb, J.D.; Gunsalus, I.C. The role of putidaredoxin and P450 cam in methylene hydroxylation (1972), J. Biol. Chem., 247, 5777-5784.
[Gunsalus 1978] Gunsalus, I.C.; Wagner, G.C. Bacterial P-450cam methylene monooxygenase components: cytochrome m, putidaredoxin, and putidaredoxin reductase (1978), Methods Enzymol., 52, 166-188.
[Gelb 1982a] Gelb, M.H.; Mälkönen, P.; Sligar, S.G. Cytochrome P450cam catalyzed epoxidation of dehydrocamphor (1982), Biochem. Biophys. Res. Commun., 104, 853-858.
[Sligar 1991] Sligar, S.G.; Filipovic, D.; Stayton, P.S. Mutagenesis of cytochromes P450cam and b5 (1991), Methods Enzymol., 206, 31-49.
[Tsai 1971] Tsai, R.L.; Gunsalus, I.C.; Dus, K. Composition and structure of camphor hydroxylase components and homology between putidaredoxin and adrenodoxin (1971), Biochem. Biophys. Res. Commun., 45, 1300-1306.
[Katagiri 1968] Katagiri, M.; Ganguli, B.N.; Gunsalus, I.C. Reduction of palmitoyl dihydroxyacetone phosphate by mitochondria (1968), J. Biol. Chem., 243, 3542-3555.
[Peterson 1972] Peterson, J.A.; Ishimura, Y.; Griffith, B.W. Pseudomonas putida cytochrome P-450: characterization of an oxygenated form of the hemoprotein (1972), Arch. Biochem. Biophys., 149, 197-208.
[Hishiki 2000] Hishiki, T.; Shimada, H.; Nagano, S.; Egawa, T.; Kanamori, Y.; Makino, R.; Park, S.Y.; Adachi, S.I.; Shiro, Y.; Ishimura, Y. X-ray crystal structure and catalytic properties of Thr252Ile mutant of cytochrome P450cam: roles of Thr252 and water in the active center (2000), J. Biochem., 128, 965-974.
[Schlichting 2000] Schlichting, I.; Berendzen, J.; Chu, K.; Stock, A.M.; Maves, S.A.; Benson, D.E.; Sweet, R.M.; Ringe, D.; Petsko, G.A.; Sligar, S.G. The catalytic pathway of cytochrome P450cam at atomic resolution (2000), Science, 287, 1615-1622.
[Nickerson 1997] Nickerson, D.P.; Wong, L.L. The dimerization of Pseudomonas putida cytochrome P450cam: practical consequences and engineering of a monomeric enzyme (1997), Protein Eng., 10, 1357-1361.
[Sibbesen 1998] Sibbesen, O.; Zhang, Z.; Ortiz de Montellano, P.R. Cytochrome P450cam substrate specificity: relationship between structure and catalytic oxidation of alkylbenzenes (1998), Arch. Biochem. Biophys., 353, 285-296.
[Bell 2003a] Bell, S.G.; Chen, X.; Xu, F.; Rao, Z.; Wong, L.L. Engineering substrate recognition in catalysis by cytochrome P450cam (2003), Biochem. Soc. Trans., 31, 558-562.
[Pochapsky 2003] Pochapsky, S.S.; Pochapsky, T.C.; Wei, J.W. A model for effector activity in a highly specific biological electron transfer complex: the cytochrome P450(cam)-putidaredoxin couple (2003), Biochemistry, 42, 5649-5656.
[Limburg 2005] Limburg, J.; LeBrun, L.A.; Ortiz de Montellano, P.R. The P450cam G248E mutant covalently binds its prosthetic heme group (2005), Biochemistry, 44, 4091-4099.
[Bell 2003b] Bell, S.G.; Chen, X.; Sowden, R.J.; Xu, F.; Williams, J.N.; Wong, L.L.; Rao, Z. Molecular recognition in (+)-alpha-pinene oxidation by cytochrome P450cam (2003), J. Am. Chem. Soc., 125, 705-714.
[Murugan 2004] Murugan, R.; Mazumdar, S. Role of substrate on the conformational stability of the heme active site of cytochrome P450cam: effect of temperature and low concentrations of denaturants (2004), J. Biol. Inorg. Chem., 9, 477-488.
[Ichinose 2004] Ichinose, H.; Michizoe, J.; Maruyama, T.; Kamiya, N.; Goto, M. Electron-transfer reactions and functionalization of cytochrome P450cam monooxygenase system in reverse micelles (2004), Langmuir, 20, 5564-5568.
[Mouri 2006a] Mouri, T.; Michizoe, J.; Ichinose, H.; Kamiya, N.; Goto, M. A recombinant Escherichia coli whole cell biocatalyst harboring a cytochrome P450cam monooxygenase system coupled with enzymatic cofactor regeneration (2006), Appl. Microbiol. Biotechnol., 72, 514-520.
[Murugan 2006] Murugan, R.; Mazumdar, S. Effect of alcohols on binding of camphor to cytochrome P450cam: spectroscopic and stopped flow transient kinetic studies (2006), Arch. Biochem. Biophys., 455, 154-162.
[Kuznetsov 2006] Kuznetsov, V.Y.; Poulos, T.L.; Sevrioukova, I.F. Putidaredoxin-to-cytochrome P450cam electron transfer: differences between the two reductive steps required for catalysis (2006), Biochemistry, 45, 11934-11944.
[Manna 2006] Manna, S.K.; Mazumdar, S. Role of threonine 101 on the stability of the heme active site of cytochrome P450cam: multiwavelength circular dichroism studies (2006), Biochemistry, 45, 12715-12722.
[OuYang 2006] OuYang, B.; Pochapsky, S.S.; Pagani, G.M.; Pochapsky, T.C. Specific effects of potassium ion binding on wild-type and L358P cytochrome P450cam (2006), Biochemistry, 45, 14379-14388.
[Purdy 2006] Purdy, M.M.; Koo, L.S.; Montellano, P.R.; Klinman, J.P. Mechanism of O2 activation by cytochrome P450cam studied by isotope effects and transient state kinetics (2006), Biochemistry, 45, 15793-15806.
[Rui 2006] Rui, L.; Pochapsky, S.S.; Pochapsky, T.C. Comparison of the complexes formed by cytochrome P450cam with cytochrome b5 and putidaredoxin, two effectors of camphor hydroxylase activity (2006), Biochemistry, 45, 3887-3897.
[Karyakin 2007] Karyakin, A.; Motiejunas, D.; Wade, R.C.; Jung, C. FTIR studies of the redox partner interaction in cytochrome P450: the Pdx-P 450cam couple (2007), Biochim. Biophys. Acta, 1770, 420-431.
[Mouri 2006b] Mouri, T.; Kamiya, N.; Goto, M. Increasing the catalytic performance of a whole cell biocatalyst harboring a cytochrome p450cam system by stabilization of an electron transfer component (2006), Biotechnol. Lett., 28, 1509-1513.
[Koe 2005] Koe, G.S.; Vilker, V.L. Effect of oxygen on the dehalogenation of 1,2-dibromo-3-chloropropane by cytochrome P450cam (CYP101) (2005), Biotechnol. Prog., 21, 1119-1127.
[Celik 2005] Celik, A.; Speight, R.E.; Turner, N.J. Identification of broad specificity P450CAM variants by primary screening against indole as substrate (2005), Chem. Commun. (Camb. ), 2005, 3652-3654.
[Swart 2005] Swart, M.; Groenhof, A.R.; Ehlers, A.W.; Lammertsma, K. Substrate binding in the active site of cytochrome P450cam (2005), Chem. Phys. Lett., 403, 35-41.
[Murugan 2005] Murugan, R.; Mazumdar, S. Structure and redox properties of the haem centre in the C357M mutant of cytochrome P450cam (2005), ChemBioChem, 6, 1204-1211.
[Davydov 2005] Davydov, R.; Perera, R.; Jin, S.; Yang, T.C.; Bryson, T.A.; Sono, M.; Dawson, J.H.; Hoffman, B.M. Substrate modulation of the properties and reactivity of the oxy-ferrous and hydroperoxo-ferric intermediates of cytochrome P450cam as shown by cryoreduction-EPR/ENDOR spectroscopy (2005), J. Am. Chem. Soc., 127, 1403-1413.
[Altun 2006] Altun, A.; Guallar, V.; Friesner, R.A.; Shaik, S.; Thiel, W. The effect of heme environment on the hydrogen abstraction reaction of camphor in P450cam catalysis: a QM/MM study (2006), J. Am. Chem. Soc., 128, 3924-3925.
[Spolitak 2005] Spolitak, T.; Dawson, J.H.; Ballou, D.P. Reaction of ferric cytochrome P450cam with peracids: kinetic characterization of intermediates on the reaction pathway (2005), J. Biol. Chem., 280, 20300-20309.
[Nagano 2005] Nagano, S.; Poulos, T.L. Crystallographic study on the dioxygen complex of wild-type and mutant cytochrome P450cam. Implications for the dioxygen activation mechanism (2005), J. Biol. Chem., 280, 31659-31663.
[Glascock 2005] Glascock, M.C.; Ballou, D.P.; Dawson, J.H. Direct observation of a novel perturbed oxyferrous catalytic intermediate during reduced putidaredoxin-initiated turnover of cytochrome P-450-CAM: probing the effector role of putidaredoxin in catalysis (2005), J. Biol. Chem., 280, 42134-42141.
[Michizoe 2005] Michizoe, J.; Ichinose, H.; Kamiya, N.; Maruyama, T.; Goto, M. Functionalization of the cytochrome P450cam monooxygenase system in the cell-like aqueous compartments of water-in-oil emulsions (2005), J. Biosci. Bioeng., 99, 12-17.
[Spolitak 2006] Spolitak, T.; Dawson, J.H.; Ballou, D.P. Rapid kinetics investigations of peracid oxidation of ferric cytochrome P450cam: nature and possible function of compound ES (2006), J. Inorg. Biochem., 100, 2034-2044.
[Hirao 2006] Hirao, H.; Kumar, D.; Shaik, S. On the identity and reactivity patterns of the "second oxidant" of the T252A mutant of cytochrome P450cam in the oxidation of 5-methylenenylcamphor (2006), J. Inorg. Biochem., 100, 2054-2068.
[Zurek 2006] Zurek, J.; Foloppe, N.; Harvey, J.N.; Mulholland, A.J. Mechanisms of reaction in cytochrome P450: hydroxylation of camphor in P450cam (2006), Org. Biomol. Chem., 4, 3931-3937.
[Verras 2006] Verras, A.; Alian, A.; de Montellano, P.R. Cytochrome P450 active site plasticity: attenuation of imidazole binding in cytochrome P450(cam) by an L244A mutation (2006), Protein Eng. Des. Sel., 19, 491-496.
[Sakurai 2009] Sakurai, K.; Shimada, H.; Hayashi, T.; Tsukihara, T. Substrate binding induces structural changes in cytochrome P450cam (2009), Acta Crystallogr. Sect. F, 65, 80-83.
[Kim 2008] Kim, D.; Heo, Y.S.; Ortiz de Montellano, P.R. Efficient catalytic turnover of cytochrome P450(cam) is supported by a T252N mutation (2008), Arch. Biochem. Biophys., 474, 150-156.
[Pochapsky 2009] Pochapsky, S.S.; Dang, M.; OuYang, B.; Simorellis, A.K.; Pochapsky, T.C. Redox-dependent dynamics in cytochrome P450cam (2009), Biochemistry, 48, 4254-4261.
[Behera 2008] Behera, R.K.; Mazumdar, S. Roles of two surface residues near the access channel in the substrate recognition by cytochrome P450cam (2008), Biophys. Chem., 135, 1-6.
[Ryan 2008] Ryan, J.; Clark, D. P450cam biocatalysis in surfactant-stabilized two-phase emulsions (2008), Biotechnol. Bioeng., 99, 1311-1319.
[Kim 2009] Kim, D.; Ortiz de Montellano, P.R. Tricistronic overexpression of cytochrome P450cam, putidaredoxin, and putidaredoxin reductase provides a useful cell-based catalytic system (2009), Biotechnol. Lett., 31, 1427-1431.
[Hayashi 2009] Hayashi, T.; Harada, K.; Sakurai, K.; Shimada, H.; Hirota, S. A role of the heme-7-propionate side chain in cytochrome P450cam as a gate for regulating the access of water molecules to the substrate-binding site (2009), J. Am. Chem. Soc., 131, 1398-1400.
[Spolitak 2008] Spolitak, T.; Dawson, J.H.; Ballou, D.P. Replacement of tyrosine residues by phenylalanine in cytochrome P450cam alters the formation of Cpd II-like species in reactions with artificial oxidants (2008), J. Biol. Inorg. Chem., 13, 599-611.
[Altun 2008] Altun, A.; Kumar, D.; Neese, F.; Thiel, W. Multireference ab initio quantum mechanics/molecular mechanics study on intermediates in the catalytic cycle of cytochrome P450(cam) (2008), J. Phys. Chem. A, 112, 12904-12910.
[OuYang 2008] OuYang, B.; Pochapsky, S.S.; Dang, M.; Pochapsky, T.C. A functional proline switch in cytochrome P450cam (2008), Structure, 16, 916-923.
[Lee 2010] Lee, Y.T.; Wilson, R.F.; Rupniewski, I.; Goodin, D.B. P450cam visits an open conformation in the absence of substrate (2010), Biochemistry, 49, 3412-3419.
[Asciutto 2011] Asciutto, E.K.; Dang, M.; Pochapsky, S.S.; Madura, J.D.; Pochapsky, T.C. Experimentally restrained molecular dynamics simulations for characterizing the open states of cytochrome P450cam (2011), Biochemistry, 50, 1664-1671.
[Hoffmann 2011] Hoffmann, G.; Boensch, K.; Greiner-Stoeffele, T.; Ballschmiter, M. Changing the substrate specificity of P450cam towards diphenylmethane by semi-rational enzyme engineering (2011), Protein Eng. Des. Sel., 24, 439-446.
[Asciutto 2012] Asciutto, E.K.; Young, M.J.; Madura, J.; Pochapsky, S.S.; Pochapsky, T.C. Solution structural ensembles of substrate-free cytochrome P450(cam) (2012), Biochemistry, 51, 3383-3393.
[Hiruma 2014a] Hiruma, Y.; Gupta, A.; Kloosterman, A.; Olijve, C.; Olmez, B.; Hass, M.A.; Ubbink, M. Hot-spot residues in the cytochrome p450cam-putidaredoxin binding interface (2014), ChemBioChem, 15, 80-86.
[Prasad 2011] Prasad, B.; Rojubally, A.; Plettner, E. Identification of camphor oxidation and reduction products in Pseudomonas putida: new activity of the cytochrome P450cam system (2011), J. Chem. Ecol., 37, 657-667.
[Dang 2011] Dang, M.; Pochapsky, S.; Pochapsky, T. Spring-loading the active site of cytochrome P450 cam (2011), Metallomics, 3, 339-343.
[Kelly 2015] Kelly, P.; Eichler, A.; Herter, S.; Kranz, D.; Turner, N.; Flitsch, S. Active site diversification of P450cam with indole generates catalysts for benzylic oxidation reactions (2015), Beilstein J. Org. Chem., 11, 1713-1720 .
[Vandemeulebroucke 2015] Vandemeulebroucke, A.; Aldag, C.; Stiebritz, M.; Reiher, M.; Hilvert, D. Kinetic consequences of introducing a proximal selenocysteine ligand into cytochrome P450cam (2015), Biochemistry, 54, 6692-6703 .
[Basom 2017] Basom, E.; Manifold, B.; Thielges, M. Conformational heterogeneity and the affinity of substrate molecular recognition by cytochrome P450cam (2017), Biochemistry, 56, 3248-3256 .
[Liou 2017] Liou, S.H.; Myers, W.K.; Oswald, J.D.; Britt, R.D.; Goodin, D.B. Putidaredoxin binds to the same site on cytochrome P450cam in the open and closed conformation (2017), Biochemistry, 56, 4371-4378 .
[Kammoonah 2018] Kammoonah, S.; Prasad, B.; Balaraman, P.; Mundhada, H.; Schwaneberg, U.; Plettner, E. Selecting of a cytochrome P450cam SeSaM library with 3-chloroindole and endosulfan - Identification of mutants that dehalogenate 3-chloroindole (2018), Biochim. Biophys. Acta, 1866, 68-79 .
[Johnson 2016] Johnson, E.O.; Wong, L.L. Partial fusion of a cytochrome P450 system by carboxy-terminal attachment of putidaredoxin reductase to P450cam (CYP101A1) (2016), Catal. Sci. Technol., 6, 7549-7560 .
[Hiruma 2014b] Hiruma, Y.; Gupta, A.; Kloosterman, A.; Olijve, C.; Oelmez, B.; Hass, M.; Ubbink, M. Hot-spot residues in the cytochrome P450cam-putidaredoxin binding interface (2014), ChemBioChem, 15, 80-86 .
[Eichler 2016] Eichler, A.; Gricman, Å.; Herter, S.; Kelly, P.; Turner, N.; Pleiss, J.; Flitsch, S. Enantioselective benzylic hydroxylation catalysed by P450 monooxygenases characterisation of a P450cam mutant library and molecular modelling (2016), ChemBioChem, 17, 426-432 .
[Basom 2015] Basom, E.; Spearman, J.; Thielges, M. Conformational landscape and the selectivity of cytochrome P450cam (2015), J. Phys. Chem. B, 119, 6620-6627 .
[Lai 2016] Lai, R.; Li, H. Hydrogen abstraction of camphor catalyzed by cytochrome P450cam A QM/MM study (2016), J. Phys. Chem. B, 120, 12312-12320 .
[Aldag 2009] Aldag, C.; Gromov, I.A.; Garcia-Rubio, I.; von Koenig, K.; Schlichting, I.; Jaun, B.; Hilvert, D. Probing the role of the proximal heme ligand in cytochrome P450cam by recombinant incorporation of selenocysteine (2009), Proc. Natl. Acad. Sci. USA, 106, 5481-5486 .
[Skinner 2015] Skinner, S.; Liu, W.; Hiruma, Y.; Timmer, M.; Blok, A.; Hass, M.; Ubbink, M. Delicate conformational balance of the redox enzyme cytochrome P450cam (2015), Proc. Natl. Acad. Sci. USA, 112, 9022-9027 .
[Rydzewski 2017] Rydzewski, J.; Nowak, W. Thermodynamics of camphor migration in cytochrome P450cam by atomistic simulations (2017), Sci. Rep., 7, 7736 .
[Skinner 2021] Skinner, S.P.; Follmer, A.H.; Ubbink, M.; Poulos, T.L.; Houwing-Duistermaat, J.J.; Paci, E. Partial opening of cytochrome P450cam (CYP101A1) is driven by allostery and putidaredoxin binding (2021), Biochemistry, 60, 2932-2942 .